Limk1 (MGI:MGI:104572)
Organism: Mus musculus
Type: Gene Ontology causal activity model

Annotated activities:
- Limk1 acts causally upstream of or within positive regulation of axon extension [genetic interaction: PMID 16204183]
- Limk1 acts causally upstream of or within positive regulation of stress fiber assembly [genetic interaction: PMID 15199148]
- Limk1 has protein binding; input Pxn [physical interaction: PMID 16399995]
- Limk1 has protein binding; input Rlim [physical interaction: PMID 10431247]
- Limk1 has protein binding; input Limk2 [physical interaction: PMID 16399995]
- Limk1 has protein binding [physical interaction: PMID 15023529]
- Limk1 has protein binding; input Rnf6 [physical interaction: PMID 16204183]
Other statements:
- Limk1 (located in cytoplasm (part of Sertoli cell; part of testis)) [direct assay: PMID 16399995]
- Limk1 (located in cytoplasm (part of spermatid; part of testis)) [direct assay: PMID 16399995]
- Limk1 (located in cytoplasm (part of spermatocyte; part of testis)) [direct assay: PMID 16399995]
- Limk1 (located in focal adhesion) [direct assay: PMID 16399995]
- Limk1 (located in membrane (part of brain microvascular endothelial cell)) [direct assay: PMID 24792215]
- Limk1 (located in nucleus (part of Sertoli cell; part of testis)) [direct assay: PMID 16399995]
- Limk1 (located in nucleus (part of spermatid; part of testis)) [direct assay: PMID 16399995]
- Limk1 (located in nucleus (part of spermatocyte; part of testis)) [direct assay: PMID 16399995]
- Limk1 (located in nucleus) [direct assay: PMID 15023529]